Relations of Homo sapiens FHL1P1 in Comparative Toxicogenomics Database, through Pathway Commons

FHL1P1 is affected by malathion [PMID 37047231]; perfluorooctanoic acid [PMID 36326898]; permethrin [PMID 37047231].